Curated chemical-gene interactions, Comparative Toxicogenomics Database
Organism: Micropogonias undulatus

The compound binds to protein:
- SLC39A9 (PMID 31152826)

Interactions in context:
- [Calcimycin co-treated with the compound] results in decreased activity of CYP19A1 protein (PMID 16102761)
- [Ionomycin co-treated with the compound] results in decreased activity of CYP19A1 protein (PMID 16102761)
- 3',5'-dichloro-2-hydroxy-2-methylbut-3-enanilide inhibits the reaction [the compound binds to SLC39A9 protein] (PMID 31152826)
- vinclozolin inhibits the reaction [the compound binds to SLC39A9 protein] (PMID 31152826)

Effects on cell and tissue processes:
- 3',5'-dichloro-2-hydroxy-2-methylbut-3-enanilide inhibits the reaction [the compound results in increased apoptotic nuclear changes], in Ovarian Follicle, Cells, Cultured (PMID 31152826)
- the compound results in increased apoptotic nuclear changes, in Ovarian Follicle, Cells, Cultured (PMID 31152826)
- vinclozolin inhibits the reaction [the compound results in increased apoptotic nuclear changes], in Ovarian Follicle, Cells, Cultured (PMID 31152826)
- 3',5'-dichloro-2-hydroxy-2-methylbut-3-enanilide inhibits the reaction [the compound results in increased zinc ion import across plasma membrane], in Ovarian Follicle, Cells, Cultured (PMID 31152826)
- the compound results in increased zinc ion import across plasma membrane, in Ovarian Follicle, Cells, Cultured (PMID 31152826)
- vinclozolin inhibits the reaction [the compound results in increased zinc ion import across plasma membrane], in Ovarian Follicle, Cells, Cultured (PMID 31152826)

Compound: Testosterone (MeSH D013739)
